MNXR112418: reaction in the MetaNetX namespace

Reaction: dTDP-3-oxo-2,6-dideoxy-D-glucose = dTDP-3,4-didehydro-2,6-dideoxy-alpha-D-glucose
Not balanced or not checked.
Compounds:
- dTDP-3-oxo-2,6-dideoxy-D-glucose (MNXM11450; chebi:81458), C16H24N2O14P2, charge 0, SMILES CC1=CN([C@H]2C[C@H](O)[C@@H](COP(=O)(O)OP(=O)(O)O[C@@H]3CC(=O)[C@H](O)[C@@H](C)O3)O2)C(=O)NC1=O
- dTDP-3,4-didehydro-2,6-dideoxy-alpha-D-glucose (MNXM6260; chebi:84540), C16H20N2O14P2, charge -2, SMILES CC1=CN([C@H]2C[C@H](O)[C@@H](COP(=O)([O-])OP(=O)([O-])O[C@@H]3CC(=O)C(=O)[C@@H](C)O3)O2)C(=O)NC1=O

The same reaction in each source database:
- KEGG R08927: dTDP-3,4-dioxo-2,6-dideoxy-D-glucose <=> dTDP-3-oxo-2,6-dideoxy-D-glucose
